MNXR135345: glycosyl hydrolase family 35 protein

Reaction: aldehydo-D-galactose + GM2 = GM1 + H2O
Not balanced or not checked.
Compounds:
- aldehydo-D-galactose (MNXM162496; chebi:17118), C6H12O6, charge 0, SMILES O=C[C@H](O)[C@@H](O)[C@@H](O)[C@H](O)CO
- GM2 (MNXM727115; seedM:cpd02996), C50H85N3O26*, charge -1, SMILES [*]C(=O)N[C@@H](CO[C@@H]1O[C@H](CO)[C@@H](O[C@@H]2O[C@H](CO)[C@H](O[C@@H]3O[C@H](CO)[C@H](O)[C@H](O)[C@H]3NC(C)=O)[C@H](O[C@]3(C(=O)[O-])C[C@H](O)[C@@H](NC(C)=O)[C@H]([C@H](O)[C@H](O)CO)O3)[C@H]2O)[C@H](O)[C@H]1O)[C@H](O)/C=C/CCCCCCCCCCCCC
- GM1 (MNXM727104; seedM:cpd12640), C56H95N3O31*, charge -1, SMILES [*]C(=O)N[C@@H](CO[C@@H]1O[C@H](CO)[C@@H](O[C@@H]2O[C@H](CO)[C@H](O[C@@H]3O[C@H](CO)[C@H](O)[C@H](O[C@@H]4O[C@H](CO)[C@H](O)[C@H](O)[C@H]4O)[C@H]3NC(C)=O)[C@H](O[C@]3(C(=O)[O-])C[C@H](O)[C@@H](NC(C)=O)[C@H]([C@H](O)[C@H](O)CO)O3)[C@H]2O)[C@H](O)[C@H]1O)[C@H](O)/C=C/CCCCCCCCCCCCC
- H2O (WATER; mnx:WATER), H2O, charge 0, SMILES [H]O[H]
EC numbers: 3.2.1.23 (beta-galactosidase)

The same reaction in each source database:
- ModelSEED rxn06751 (glycosyl hydrolase family 35 protein; D-Galactosyl-N-acetyl-D-galactosaminyl-(N-acetylneuraminyl)-D-; R_R06010_c; galactosyl-D-glucosylceramide galactohydrolase): H2O + GM1 = Galactose + GM2
